Pathway figure: Beneficial Effects of Chinese Herbal Monomers on Ameliorating Diabetic Cardiomyopathy via Nrf2 Signaling
Paper: The Beneficial Effects of Chinese Herbal Monomers on Ameliorating Diabetic Cardiomyopathy via Nrf2 Signaling. Yiwei Gao, et al. Oxid Med Cell Longev. 2022;2022:3959390. PMC9155920, F3
Text mining of the figure suggests these Homo sapiens genes: GSK3B, KEAP1, SMAD7
Text mining of the figure suggests these Mus musculus genes: Gsk3b, Keap1, Smad7

Caption: The crosstalk between Nrf2 and other signaling pathways (created with BioRender.com). (a) AMPK could phosphorylate both Nrf2 (active) and GSK3β (deactivate) to prevent Nrf2 ubiquitinated by GSK3β to improve the nuclear accumulation of Nrf2. AMPK could promote autophagic degradation of Keap1. Besides, AMPK could activate SIRT1 to regulate Nrf2. (b) Akt could phosphorylate GSK3β to prompt nuclear accumulation of Nrf2. Furthermore, CK2 could not only activate Akt signaling pathway but also could directly phosphorylate Nrf2 to enhance its stability. (c) ERK, JNK, and p38 are always observed accompany by suppression of Nrf2. But the underlying mechanism is unclear. (d) Nrf2 could reduce MMP-9 to decrease the levels of TGF-β. Besides, Smad7 could form a complex type I receptor, and it recruits Smurf 1/2 to activate the type I receptor, thus negatively regulating TGF-β signaling pathway. And Nrf2 could enhance the level of Smad7. AMPK: adenosine monophosphate-activated protein kinase; GSK3β: glycogen synthase kinase 3β; SIRT: silent information regulator 1; Akt: phosphatidylinositol 3-kinase-protein kinase B; CK2: ceramide-protein kinase C ζ-casein kinase 2; ERK: extracellular signal-regulated kinase; JNK: c-Jun N-terminal kinase; MMP: matrix metalloproteinases; TGF-β: transforming growth factor-β; Smurf: Smad-mediated ubiquitination regulatory factor.
